A biosynthetic gene cluster
Organism: Pseudomonas fuscovaginae UPB0736 (NCBI taxon 1150862)
Biosynthetic class: NRPS, Type I (release by macrolactonization)
Locus: CP100603.2, positions 5626925-5684753. Evidence linking the locus to the compound: Knock-out studies
Annotation: completeness complete, quality questionable.

Genes, in cluster order
- luxR1 (NLK61_25635, UUQ64548.1; 277 aa, - strand): Transcriptional regulator
- NLK61_25640 (UUQ64549.1; 446 aa, - strand): diaminobutyrate--2-oxoglutarate transaminase family protein. predicted role: biosynthetic, additional; domain order Aminotran_3
- NLK61_25645 (UUQ64550.1; 83 aa, - strand): hypothetical protein
- luxR2 (NLK61_25650, UUQ64551.1; 292 aa, - strand): Transcriptional regulator
- NLK61_25655 (UUQ64552.1; 202 aa, - strand): LysE family translocator. predicted role: transport
- NLK61_25660 (UUQ64553.1; 294 aa, - strand): TauD/TfdA family dioxygenase. predicted role: biosynthetic, additional; domain order TauD
- NLK61_25665 (UUQ64554.1; 316 aa, + strand): LysR substrate-binding domain-containing protein. predicted role: regulatory
- pleC (NLK61_25670, UUQ64555.1; 480 aa, - strand): Transporter - OprM subunit - Outer membrane protein. predicted role: transport
- luxR3 (NLK61_25675, UUQ64556.1; 268 aa, - strand): Transcriptional regulator
- aspA (NLK61_25680, UUQ67959.1; 2119 aa, + strand): NRPS. predicted role: biosynthetic; domain order Condensation_Starter - AMP-binding - PCP - Condensation_Dual - AMP-binding - PCP
- aspB (NLK61_25685, UUQ64557.1; 7566 aa, + strand): NRPS. predicted role: biosynthetic; domain order Condensation_Dual - AMP-binding - PCP - Condensation_Dual - AMP-binding - PCP - Condensation_Dual - AMP-binding - PCP - Condensation_Dual - AMP-binding - PCP - Condensation_Dual - AMP-binding - PCP - Condensation_Dual - AMP-binding - PCP - Condensation_Dual - AMP-binding - PCP
- aspC (NLK61_25690, UUQ64558.1; 4895 aa, + strand): NRPS. predicted role: biosynthetic; domain order Condensation_Dual - AMP-binding - PCP - Condensation_LCL - AMP-binding - PCP - Condensation_LCL - AMP-binding - PCP - Condensation_Dual - AMP-binding - PCP - Thioesterase - Thioesterase
- pleA (NLK61_25695, UUQ64559.1; 383 aa, + strand): Transporter - MacA subunit - periplasmic adaptor. predicted role: transport
- pleB (NLK61_25700, UUQ64560.1; 651 aa, + strand): Transporter - MacB subunit - cytoplasmic membrane protein. predicted role: transport
- luxR4 (NLK61_25705, UUQ67960.1; 236 aa, - strand): Transcriptional regulator

References: doi:10.3389/fpls.2022.1008980

This cluster makes asplenin (MIBiG BGC0002768).

Compounds
- asplenin: structure evidence: MS/MS